Phencarbamide (USAN)
KEGG drug D05452
Also called: Fencarbamide (INN); Escorpal (TN)

Properties
* Formula: C19H24N2OS
* Exact mass: 328.1609
* Mol weight: 328.47

Efficacy
* Muscarinic acetylcholine receptor antagonist

Pathways of the targets
* Neuroactive ligand-receptor interaction (hsa04080)

Cross-references
* CAS: 3735-90-8
* PubChem: 47207121
* ChEMBL: CHEMBL2107472
* LigandBox: D05452
* NIKKAJI: J8.232E
